An enzyme class
Reactions measured:
- NAD+ + Coenzyme A + Acetaldehyde <-> NADH + H+ + Acetyl-CoA
- NAD+ + Coenzyme A + Butanal <-> NADH + H+ + Butanoyl-CoA
- NADP+ + Coenzyme A + Butanal <-> H+ + NADPH + Butanoyl-CoA
- NAD+ + Coenzyme A + Propanal <-> NADH + H+ + Propanoyl-CoA
- NAD+ + Coenzyme A + Hexanal <-> NADH + H+ + Hexanoyl-CoA

EC 1.2.1.57, butanal dehydrogenase (SABIO-RK enzyme)
Other names: butanal:NAD(P)+ oxidoreductase (CoA-acylating)
Class: Oxidoreductases > Acting on the aldehyde or oxo group of donors > With NAD(+) or NADP(+) as acceptor